Polypeptide chain elongation in Rhodospirillum rubrum (strain ATCC 11170 / ATH 1.1.1 / DSM 467 / LMG 4362 / NCIMB 8255 / S1)

Class: Protein biosynthesis

Member: Elongation factor P, gene efp (Rru_A1077), UniProt Q2RVG7
  Location: Cytoplasm
  Function: Involved in peptide bond synthesis. Stimulates efficient translation and peptide-bond synthesis on native or reconstituted 70S ribosomes in vitro. Probably functions indirectly by altering the affinity of the ribosome for aminoacyl-tRNA, thus increasing their reactivity as acceptors for peptidyl transferase.
  Evidence for the pathway: by sequence model
